verdoheme (cpd31813) in ModelSEED biochemistry

formula C33H29FeN4O5, charge -1, mass 617.463; SMILES C=CC1=C(C)C2=[O+]c3c(C=C)c(C)c4[n]3[Fe-2]35[n]6c(c(C)c(CCC(=O)[O-])c6=CC6=[N+]3C(=C4)C(C)=C6CCC(=O)[O-])=CC1=[N+]25; InChIKey JFGVATQDLBFQRV-HPQJSUICSA-M

MetaCyc CPD-19719

Formed in:
- O2 + 2 H+ + alpha-hydroxyheme => H2O + CO + verdoheme (rxn46003)
Consumed in:
- O2 + Reduced flavin + verdoheme <=> H2O + H+ + Flavin + ferric biliverdine-IX alpha (rxn43645)